Pentosan Sulfuric Polyester
Homo sapiens, Comparative Toxicogenomics Database, MeSH D010426

Pentosan Sulfuric Polyester results in increased expression of:
- MMP9 (PMID 10968687)

Pentosan Sulfuric Polyester results in increased secretion of protein:
- TIMP3 (PMID 10968687)

Interactions in context:
- Pentosan Sulfuric Polyester inhibits the reaction [Tetradecanoylphorbol Acetate results in increased activity of JUN protein] (PMID 1730747)

Effects on cell and tissue processes:
- Pentosan Sulfuric Polyester results in decreased cell population proliferation, in Muscle, Smooth, Vascular (PMID 10968687)
